Regulated entity: SMAD7
Type: protein
Organism: Homo sapiens
Identifier: O15105
Protein name: SMAD family member 7

Curated causal relations that act on it:
EP300 (Histone acetyltransferase p300) up-regulates SMAD7 by acetylation at Lys70 (GKAVRGAkGHHHPHP), Lys64 (RAGCCLGkAVRGAKG).
  Evidence (PMID 15831498; Homo sapiens): Here we present evidence that smad7 interacts with the transcriptional coactivator p300, resulting in acetylation of smad7 on two lysine residues in its n terminus. Acetylation or mutation of these lysine residues stabilizes smad7 and protects it from tgfbeta-induced degradation. we have recently shown that smad7 is acetylated on lysine residues 64 and 70 by p300
  Evidence (PMID 12408818; Homo sapiens): Here we present evidence that smad7 interacts with the transcriptional coactivator p300, resulting in acetylation of smad7 on two lysine residues in its n terminus. Acetylation or mutation of these lysine residues stabilizes smad7 and protects it from tgfbeta-induced degradation. we have recently shown that smad7 is acetylated on lysine residues 64 and 70 by p300

HDAC3 (Histone deacetylase 3) up-regulates SMAD7 by binding.
  Evidence (PMID 23213415; Homo sapiens): We show here that smad7 can form a complex with endogenous histone deacetylase proteins hdac-1 and hdac-3 in nih 3t3 mouse fibroblast cells

UCHL5 (Ubiquitin carboxyl-terminal hydrolase isozyme L5) up-regulates SMAD7 by binding.
  Evidence (PMID 16027725; Homo sapiens): Here, we report a novel interaction between smads and ubiquitin c-terminal hydrolase uch37, a deubiquitinating enzyme that could potentially reverse smurf-mediated ubiquitination. In gst pull down experiments, uch37 bound weakly to smad2 and smad3, and bound very strongly to smad7 in a region that is distinct from the -py- motif in smad7 that interacts with smurf ubiquitin ligases.

WWP1 (NEDD4-like E3 ubiquitin-protein ligase WWP1) up-regulates SMAD7 by binding.
  Evidence (PMID 15221015; Homo sapiens): Wwp1 associated with smad7 and induced its nuclear export, and enhanced binding of smad7 to tgf-beta type i receptor to cause ubiquitination and degradation of the receptor.

WWP1 (NEDD4-like E3 ubiquitin-protein ligase WWP1) up-regulates the activity of SMAD7 by relocalization.
  Evidence (PMID 15221015; Homo sapiens): We found that WWP1 inhibited transcriptional activities induced by TGF-beta. Similar to Smurfs, WWP1 associated with Smad7 and induced its nuclear export, and enhanced binding of Smad7 to TGF-beta type I receptor to cause ubiquitination and degradation of the receptor.

GGCX (Vitamin K-dependent gamma-carboxylase) increases the expression of SMAD7 by transcriptional regulation (indirect).
  Evidence (PMID 31539109; Rattus norvegicus): GGCX can regulate osteoporosis via promoting the TGFβ/smad signaling pathway, facilitating BMSCs osteogenic differentiation, and inhibiting BMSCs adipogenic differentiation. The transfection of pcDNA-GGCX plasmid significantly promoted BMSC cell proliferation, increased calcified nodule formation, inhibited adipogenic differentiation, enhanced ALP activity, elevated RUNX2, and OPN mRNA expressions, and upregulated TGFβ1, Smad2, and Smad7 expressions (p < 0.05).

WWP1 (NEDD4-like E3 ubiquitin-protein ligase WWP1) up-regulates the activity of SMAD7 by ubiquitination.
  Evidence (PMID 15221015; Homo sapiens): Similar to Smurfs, WWP1 associated with Smad7 and induced its nuclear export, and enhanced binding of Smad7 to TGF-beta type I receptor to cause ubiquitination and degradation of the receptor.

AXIN1 (Axin-1) down-regulates SMAD7 by binding.
  Evidence (PMID 16601693; Homo sapiens): Here, we show that axin activates tgf-beta signaling by forming a multimeric complex consisting of smad7 and ubiquitin e3 ligase arkadia.

RNF111 (E3 ubiquitin-protein ligase Arkadia) down-regulates SMAD7 by binding.
  Evidence (PMID 14657019; Homo sapiens): Arkadia physically interacts with inhibitory smad, smad7, and induces its poly-ubiquitination and degradation.

SIRT1 (NAD-dependent protein deacetylase sirtuin-1) down-regulates SMAD7 by deacetylation at Lys70 (GKAVRGAkGHHHPHP), Lys64 (RAGCCLGkAVRGAKG).
  Evidence (PMID 17098745; Homo sapiens): Sirt1 reversed acetyl-transferase (p300)-mediated acetylation of two lysine residues (lys-64 and -70) on smad7. sirt1-mediated deacetylation of smad7 enhanced smad ubiquitination regulatory factor 1 (smurf1)-mediated ubiquitin proteasome degradation, which contributed to the low expression of smad7 in sirt1-overexpressing mesangial cells.

SMURF1 (E3 ubiquitin-protein ligase SMURF1) destabilizes SMAD7 by polyubiquitination.
  Evidence (PMID 11278251; Chlorocebus aethiops, COS-7 cell): Here we show that Smurf1, an E3 ubiquitin ligase for bone morphogenetic protein-specific Smads, also interacts with Smad7 and induces Smad7 ubiquitination and translocation into the cytoplasm. In addition, Smurf1 associates with TbetaR-I via Smad7, with subsequent enhancement of turnover of TbetaR-I and Smad7.

SMURF2 (E3 ubiquitin-protein ligase SMURF2) destabilizes SMAD7 by polyubiquitination.
  Evidence (PMID 11163210; Chlorocebus aethiops, COS-1 cell): Smad7 Recruits Smurf2 to the TGFβ Receptor Complex. Here, we identify Smurf2, a C2-WW-HECT domain ubiquitin ligase and show that Smurf2 associates constitutively with Smad7. Smurf2 is nuclear, but binding to Smad7 induces export and recruitment to the activated TGF beta receptor, where it causes degradation of receptors and Smad7 via proteasomal and lysosomal pathways.

ZNF165 (Zinc finger protein 165) represses the expression of SMAD7 by transcriptional regulation.
  Evidence (PMID 26567849; Homo sapiens): ZNF165 drives the unrestrained activation of transforming growth factor β (TGFβ) signalling by directly inactivating the expression of negative feedback pathway regulators, SMURF2, SMAD7 and PMEPA1.

ITCH (E3 ubiquitin-protein ligase Itchy homolog) down-regulates SMAD7 by ubiquitination.
  Evidence (PMID 15946939; Homo sapiens): We identified atrophin 1-interacting protein 4 (aip4) as an e3 ubiquitin ligase that specifically targets smad7 for ubiquitin-dependent degradation without affecting the turnover of the activated tbetari. Surprisingly, we found that despite the ability to degrade smad7, aip4 can inhibit tgf-beta signaling, presumably by enhancing the association of smad7 with the activated tbetari.

RNF111 (E3 ubiquitin-protein ligase Arkadia) down-regulates SMAD7 by ubiquitination.
  Evidence (PMID 14657019; Homo sapiens): Axin is a scaffold protein in tgf-beta signaling that promotes degradation of smad7 by arkadia

SMURF (protein family: SMURF2, SMURF1) down-regulates the activity of SMAD7 by ubiquitination.
  Evidence (PMID 12519765; Homo sapiens): Smad ubiquitin regulatory factor 1 (Smurf1), a HECT type E3 ubiquitin ligase, interacts with inhibitory Smad7 and induces translocation of Smad7 to the cytoplasm

SMURF1 (E3 ubiquitin-protein ligase SMURF1) down-regulates the activity of SMAD7 by ubiquitination.
  Evidence (PMID 12519765; Homo sapiens): Smad ubiquitin regulatory factor 1 (Smurf1), a HECT type E3 ubiquitin ligase, interacts with inhibitory Smad7 and induces translocation of Smad7 to the cytoplasm

SMURF2 (E3 ubiquitin-protein ligase SMURF2) down-regulates the activity of SMAD7 by ubiquitination.
  Evidence (PMID 18448069; Homo sapiens): The association of Smurf2 with Smad7 and its ubiquitination were inhibited by AIMP1, thereby protecting its autocatalytic degradation stimulated by Smad7.